an (R)-3-[(carboxylmethyl)amino]butanoyl-[acp] (cpd48903) in ModelSEED biochemistry

formula C20H35N4O11PR2S, charge 0; SMILES *[NH2+][C@@H](COP(=O)([O-])OCC(C)(C)[C@@H](O)C(=O)NCCC(=O)NCCSC(=O)C[C@@H](C)[NH2+]CC(=O)[O-])C(*)=O

MetaCyc R-3-Carboxylmethylaminobutanoyl-ACP

Formed in:
- Glycine + a crotonyl-[acp] <=> an (R)-3-[(carboxylmethyl)amino]butanoyl-[acp] (rxn57819)
Consumed in:
- H2O + an (R)-3-[(carboxylmethyl)amino]butanoyl-[acp] <=> H+ + ACP + (R)-3-[(carboxylmethyl)amino]butanoate (rxn58101)